# Argininosuccinate synthase (gene ARGG, UniProt C4Z4C1, HMDBP12564); also called Citrulline--aspartate ligase

Organism: Lachnospira eligens ATCC 27750
EC: 6.3.4.5
Domains: Arginosuc_synth (PF00764)

## Reactions
Adenosine triphosphate + Citrulline + L-Aspartic acid = Adenosine monophosphate + Pyrophosphate + Argininosuccinic acid (experimental data; R01954)

## Associated metabolites
Carbamoyl

## Pathways
Alanine, aspartate and glutamate metabolism (map00250); Arginine biosynthesis (map00220); Biosynthesis of amino acids (map01230); Biosynthesis of secondary metabolites (map01110); L-arginine biosynthesis

## Gene Ontology
Biological process: arginine biosynthetic process
Cellular component: cytoplasm
Molecular function: ATP binding; argininosuccinate synthase activity

## References
PMID 19321416